Target: ARHGAP33
Organism: Homo sapiens
Identifier: O14559
Protein name: Rho GTPase-activating protein 33

Regulation collected from pathway and interaction resources:
1. FYN (Tyrosine-protein kinase Fyn) inhibits ARHGAP33 [HPRD, HPRD-phos, Lit-BM-17, PhosphoSite, REACH, SIGNOR, iPTMnet; PMID 16777849]
2. Phosphorylation at Tyr406 by FYN [HPRD, KEA, PhosphoSite, REACH, SIGNOR; PMID 16777849]

Intercellular roles and location: intracellular